# PHK

Organism: Rattus norvegicus
Source: iPTMnet
Note: the organism is that of the substrates

Substrates (phosphorylation sites) (2):
- Gap43 (growth associated protein 43): S41 (UniProt); PMID 1533624
- Nrgn (neurogranin): S36 (UniProt); PMID 8080473
